Pathway figure: Allopregnanolone (APA) mechanism of action promotes neurogenesis
Paper: Neuroregenerative Mechanisms of Allopregnanolone in Alzheimer’s Disease. Ronald W. Irwin, et al. Front Endocrinol (Lausanne). 2011;2:117. PMC3356095, Figure 1

Caption: Allopregnanolone (APα) mechanism of action promotes neurogenesis. (1) APα activates the GABA type A receptor to initiate the efflux of chloride ions (Cl−) from neural progenitor and neural stem cells. (2) Extrusion of Cl− from the intracellular compartment leads to membrane depolarization and activation of the voltage dependent L-type calcium channel. (3) The intracellular calcium (Ca++) rise activates Ca++dependent kinases that ultimately lead to regulation of gene expression and protein synthesis of cell cycle proteins. (4) Involving the transcription factor cyclic AMP response element binding protein (CREB) signaling pathway, APα up-regulates the expression of cell cycle genes that promote neural progenitor mitosis while simultaneously down regulating genes that repress cell division. (5) The mechanism of APα-induced neurogenesis takes advantage of the developmentally regulated direction of Cl− flux to induce neurogenesis in those cells that are phenotypically competent to divide while not activating those mechanisms in mature neurons (Wang et al., ; Brinton and Wang, ). Adult hippocampal neural progenitor cells (BrdU+ cells immunolabeled green; NeuN+ cells are colored red; coronal section of mouse hippocampal dentate gyrus; scale bar = 50 μm) in the image above are shown as an illustrative example of neurogenesis within the mouse dentate gyrus subgranular zone (SGZ). Newly born granule cells proliferate and develop into neurons and glia along the border between the hilus and the granule cell layer. Migration (through the vertical space of the granule cell layer (GCL); arrows indicate sequence of temporal development) and integration of these cells occurs within the days and weeks following proliferation. Newly born neurons that survive will continue to mature and send axonal projections to form mossy fiber synapses in the CA3 subfield and dendrites to extend into the molecular cell layer (MCL) to receive glutamatergic afferents from the perforant pathway of the entorhinal cortex.
